PGRMC1, progesterone receptor membrane component 1 (Homo sapiens)
============================================================

Lipid-related gene in the LIPID MAPS Proteome Database (LMP002935). Gene ID 10857. UniProt O00264.

Synonyms: HPR6.6; MPR
Alternate names: membrane-associated progesterone receptor component 1; progesterone binding protein
Map Location: Xq22-q24
Summary: This gene encodes a putative membrane-associated progesterone steroid receptor. The protein is expressed predominantly in the liver and kidney. [provided by RefSeq, Mar 2010]
Function: Receptor for progesterone.
Similarity: Belongs to the cytochrome b5 family. MAPR subfamily.
Similarity: Contains 1 cytochrome b5 heme-binding domain.
Subcellular Location: Microsome membrane ; Single- pass membrane protein . Endoplasmic reticulum membrane ; Single-pass membrane protein .
Tissue Specificity: Widely expressed, with highest expression in liver and kidney.
GO function: heme binding (IEA); steroid binding (TAS)
GO process: axon guidance (IEA)
GO component: endoplasmic reticulum (IDA); extracellular vesicular exosome (IDA); integral component of membrane (IEA); membrane (IDA); nucleolus (IDA)
Domains: Cytochrome b5-like heme/steroid binding domain